RB 6145
organism not stated, Comparative Toxicogenomics Database, MeSH C067834

Effects on cell and tissue processes:
- RB 6145 results in increased apoptotic process, in Photoreceptor Cells (PMID 12560110)
